RPS24 (ribosomal protein S24)
Signalling relations curated in SPIKE. Organism: Homo sapiens.

- Member of: 40S ribosomal complex (complex); Ribosomal proteins (family)
- Interacts with: VCL (IP) [PMID 16189514]; ACTB (Y2H) [PMID 17145710]; NFKB2 (Y2H) [PMID 14743216, 17145710]; MAP3K14 (Y2H) [PMID 14743216, 17145710]